Glycogen biosynthesis in Equus caballus (Horse)

Class: Glycan biosynthesis

Member: 1,4-alpha-glucan-branching enzyme, gene GBE1, UniProt Q6EAS5, EC 2.4.1.18
  Transfers a segment of a (1->4)-alpha-D-glucan chain to a primary hydroxy group in a similar glucan chain. PMID:15366377
  Function: Glycogen-branching enzyme participates in the glycogen biosynthetic process along with glycogenin and glycogen synthase. Generates alpha-1,6-glucosidic branches from alpha-1,4-linked glucose chains, to increase solubility of the glycogen polymer.
  Evidence for the pathway: experimental (PMID:15366377)
